# 3-Chlorophenol
KEGG compound C14270

[Properties]
* Formula: C6H5ClO
* Exact mass: 128.0029
* Mol weight: 128.5563

[Comment]
* 2-Chlorophenol
* 4-Chlorophenol

[Cross-references]
* CAS: 108-43-0
* PubChem: 17395270
* ChEBI: 38855
* PDB-CCD: 3CH[PDBj]
* NIKKAJI: J368I
